chek2 (ZFIN:ZDB-GENE-030131-8942)
GO-CAM causal activity model. Organism: Danio rerio.

Annotated activities:
- chek2 acts causally upstream of or within DNA damage response [direct assay: PMID 18974873]